Organism: Levilactobacillus brevis (strain ATCC 367 / BCRC 12310 / CIP 105137 / JCM 1170 / LMG 11437 / NCIMB 947 / NCTC 947) (Lactobacillus brevis)

Sub-pathway: glycine from L-serine
Step 1 of 1: Serine hydroxymethyltransferase, gene glyA (LVIS_1287), UniProt Q03QY0, EC 2.1.2.1
  (6R)-5,10-methylene-5,6,7,8-tetrahydrofolate + glycine + H2O = (6S)-5,6,7,8-tetrahydrofolate + L-serine [RHEA:15481]
  Cofactors: pyridoxal 5'-phosphate
  Location: Cytoplasm
  Evidence for the pathway: by sequence model

Pathway: glycine biosynthesis (amino-acid biosynthesis) in Levilactobacillus brevis (strain ATCC 367 / BCRC 12310 / CIP 105137 / JCM 1170 / LMG 11437 / NCIMB 947 / NCTC 947) (Lactobacillus brevis).
